A lipid-related gene of Homo sapiens (LIPID MAPS Proteome Database).

Summary: The protein encoded by this gene acts as a guanine nucleotide exchange factor for the RHO family of small GTP-binding proteins (RACs). It has been shown to bind to and activate RAC1 by exchanging bound GDP for free GTP. The encoded protein, which is found mainly in the cytoplasm, is activated by phosphatidylinositol-3,4,5-trisphosphate and the beta-gamma subunits of heterotrimeric G proteins. [provided by RefSeq, Jul 2008]
Function: Functions as a RAC guanine nucleotide exchange factor (GEF), which activates the Rac proteins by exchanging bound GDP for free GTP. Its activity is synergistically activated by phosphatidylinositol 3,4,5-trisphosphate and the beta gamma subunits of heterotrimeric G protein. May function downstream of heterotrimeric G proteins in neutrophils.
Similarity: Contains 1 DH (DBL-homology) domain.
Similarity: Contains 1 PDZ (DHR) domain. {ECO
Similarity: Contains 1 PH domain. {ECO
Similarity: Contains 2 DEP domains. {ECO
Subcellular Location: Cytoplasm, cytosol. Cell membrane. Note=Mainly cytosolic. Some amount is apparently associated to the plasma membrane.
Subunit: Interacts preferentially with RAC2 (By similarity). Interacts with RAC1.
Tissue Specificity: Mainly expressed in peripheral blood leukocytes and brain. Expressed at intermediate level in spleen and lymph nodes, and weakly expressed in other tissues.
KEGG pathways: Chemokine signaling pathway
GO function: enzyme binding (TAS); phospholipid binding (IDA); Rho GTPase activator activity (TAS); Rho guanyl-nucleotide exchange factor activity (TAS)
GO process: actin filament polymerization (TAS); G-protein coupled receptor signaling pathway (IEA); intracellular signal transduction (IEA); neutrophil activation (TAS); neutrophil chemotaxis (IEA); positive regulation of Rac GTPase activity (IEA); positive regulation of substrate adhesion-dependent cell spreading (IEA); regulation of actin filament polymerization (IEA); regulation of dendrite development (IEA); superoxide metabolic process (TAS); T cell differentiation (IEA)
GO component: cytoplasm (IDA); cytosol (IDA); dendritic shaft (IEA); growth cone (IEA); intracellular membrane-bounded organelle (IDA); perinuclear region of cytoplasm (IEA); plasma membrane (TAS)
Domains: DEP domain; Dbl homology (DH) domain; Guanine-nucleotide dissociation stimulator, CDC24, conserved site; PDZ domain; Pleckstrin homology domain; Pleckstrin homology-like domain; Winged helix-turn-helix DNA-binding domain

This is PREX1, phosphatidylinositol-3,4,5-trisphosphate-dependent Rac exchange factor 1 (Homo sapiens).